Protein: CYCS (cytochrome c, somatic)
Organism: Bos taurus
Source: PhosphoSitePlus regulatory sites
Protein type: Apoptosis; Mitochondrial; Oxidoreductase; PHOSPHATASE; Protein phosphatase, Ser/Thr (non-receptor)
UniProt: P62894

Modified sites with a known effect (1):
- Y49 phosphorylation: GQAPGFSyTDANKNK | domain Cytochrom_C | function: activity, inhibited | process: signaling pathway regulation | note: inhibits mitochondrial prespiration; regualtion of electron transport chain; Y48E mutation decreases CYCS redox potential | PMID 18471988; 20586425; 21771582
